Unfolded Protein Response leads to Activation, caspases
Key event relationship 3041, AOP-Wiki
Upstream event: Unfolded Protein Response
Downstream event: Activation, caspases

Part of:
- Calcium overload in dopaminergic neurons of the substantia nigra leading to parkinsonian motor deficits (AOP 464)